Complex: LRP1-PDGFRB complex
Species: Bos taurus
Database: CORUM
Cell line: bovine vascular SMC line CRL 20-18
Purification: coimmunoprecipitation
Reference: PMID 12690199

Subunits (2):
- LRP1 (LDL receptor related protein 1): LDL receptor related protein 1
- PDGFRB (platelet derived growth factor receptor beta): Platelet-derived growth factor receptor beta
